MNXR201110: reaction in the MetaNetX namespace

Reaction: diphosphate (MNXM11) + (Z)-beta-farnesene (MNXM1371688) = (2Z,6Z)-farnesyl diphosphate (MNXM732546)
Mass and charge balanced.
Compounds:
- diphosphate (MNXM11; chebi:33019), HO7P2, charge -3, SMILES [H]OP(=O)([O-])OP(=O)([O-])[O-]
- (Z)-beta-farnesene (MNXM1371688; chebi:39242), C15H24, charge 0, SMILES C=CC(=C)CC/C=C(/C)CCC=C(C)C
- (2Z,6Z)-farnesyl diphosphate (MNXM732546; chebi:60374), C15H25O7P2, charge -3, SMILES CC(C)=CCC/C(C)=C\CC/C(C)=C\COP(=O)([O-])OP(=O)([O-])[O-]

The same reaction in each source database:
- Rhea 68504: (2Z,6Z)-farnesyl diphosphate = (Z)-beta-farnesene + diphosphate
